DUMP biosynthesis in Brucella abortus (strain 2308)

Class: Pyrimidine metabolism

Sub-pathway: dUMP from dCTP (dUTP route)
Step 2 of 2: Deoxyuridine 5'-triphosphate nucleotidohydrolase, gene dut (BAB1_1687), UniProt Q2YRG4, EC 3.6.1.23
  dUTP + H2O = dUMP + diphosphate + H(+) [RHEA:10248]
  Cofactors: Mg(2+)
  Evidence for the pathway: by sequence model
